Relations of Homo sapiens PTPRD-AS1 in Comparative Toxicogenomics Database, through Pathway Commons

PTPRD-AS1 is affected by triclosan [PMID 30510588].